Published model iRS1597: Caprolactam degradation
Organism: Arabidopsis thaliana
3 reactions and 5 genes.
The model file names no subsystems; reactions are grouped by the subsystem or pathway that their identifiers have in BiGG, VMH, KEGG or MetaCyc, so a group may be only a fragment of its pathway.

reaction | equation | compartment | EC | gene rule | PMID
R06940_c | H2O + N-Cyclohexylformamide => Formate + Cyclohexylamine | cytoplasm | - | ILR1 [AT3G02875] or ATCES1 [AT4G22330] or ILL1 [AT5G56650] | -
R06944_c: dicarboxylate acyl coa transferase (c6:0) | ATP + CoA + Adipate <=> Diphosphate + AMP + H+ + Adipyl-CoA | cytoplasm | - | OPCL1 [AT1G20510] | -
R06943_c: dicarboxylate acyl-coa dehydrogenase (c6:0) | FAD + Adipyl-CoA <=> FADH2 + 5-Carboxy-2-pentenoyl-CoA | cytoplasm | - | DET2 [AT2G38050] | -

Genes: ILR1, ATCES1, ILL1, DET2, OPCL1